The Nanoscale Light-driven ATP Synthesis (NLAS) Family (TC 3.F.4)

Transporter Classification Database family. Class 3: Primary Active Transporters; subclass 3.F: .

The Nanoscale Light-driven ATP Synthesis (NLAS) Family Overcoming protein orientation mismatch enables efficient nanoscale light-driven ATP synthesis (Amati et al. 2024). The maximal efficiency of such modules is prohibited by the random orientation of the proton pumps during the reconstitution process into lipid-surrounded nanocontainers. Amati et al. 2024 overcame this limitation using a versatile approach to uniformly orient the light-driven proton pump proteorhodopsin (pR) in liposomes. pR is post-translationally either covalently or noncovalently coupled to a membrane-impermeable protein domain, guiding orientation during insertion into preformed liposomes. In the second scenario, they developed a novel bifunctional linker, trisNTA-SpyTag, that allows for the reversible connection of any SpyCatcher-containing protein and a HisTag-carrying protein. The desired protein orientations were verified by monitoring vectorial proton pumping and membrane potential generation. In conjunction with ATP synthase, highly efficient ATP production was energized by the inwardly pumping population. In comparison to other light-driven ATP-producing modules, the uniform orientation allowed for maximal rates at economical protein concentrations. The presented technology is highly customizable and not limited to light-driven proton pumps but is applicable to many membrane proteins and offers a general approach to overcome orientation mismatch during membrane reconstitution, requiring little to no genetic modification of the protein of interest (Amati et al. 2024).